Reaction: dTDP-beta-L-rhamnose [side 1] = dTDP-beta-L-rhamnose [side 2]
Mass and charge balanced. Transport between compartments.
Compounds:
- dTDP-beta-L-rhamnose (MNXM1106112; chebi:57510), C16H24N2O15P2, charge -2, SMILES CC1=CN([C@H]2C[C@H](O)[C@@H](COP(=O)([O-])OP(=O)([O-])O[C@H]3O[C@@H](C)[C@H](O)[C@@H](O)[C@H]3O)O2)C(=O)NC1=O

The same reaction in each source database:
- ModelSEED: dTDP-rhamnose [outside] = dTDP-rhamnose [inside]
- ModelSEED: dTDP-rhamnose [inside] = dTDP-rhamnose [outside]

Names: TRANS-RXNBWI-115630.ce.maizeexp.DTDP-RHAMNOSE_DTDP-RHAMNOSE; TR_met799_c_m; TRANS-RXNBWI-115630.cg.maizeexp.DTDP-RHAMNOSE_DTDP-RHAMNOSE

Source identifiers: ModelSEED rxn29902, ModelSEED rxn33509, ModelSEED rxn38774
MetaNetX MNXR179083
